# OR2T5
Organism: Homo sapiens
Identifier: Q6IEZ7
Protein name: Olfactory receptor 2T5

Regulation collected from pathway and interaction resources:
FOXP3 (Forkhead box protein P3) regulates transcription of OR2T5 [HTRIdb; PMID 20554955]

Intercellular roles and location: cell surface, plasma membrane, receptor, transmembrane